glucan 1,3-beta-glucosidase
KEGG ortholog K01210
EC: 3.2.1.58

[Reactions catalysed]
1,3-beta-D-Glucan + H2O <=> D-Glucose + 1,3-beta-D-Glucan (R00308)
1,3-beta-D-Glucan + H2O <=> 1,3-beta-D-Glucan + alpha-D-Glucose (R03115)

[Pathways]
Starch and sucrose metabolism (map00500)
Metabolic pathways (map01100)

[Functional classification]
Enzymes > 3. Hydrolases > 3.2  Glycosylases > 3.2.1  Glycosidases, i.e. enzymes that hydrolyse O- and S-glycosyl compounds > 3.2.1.58  glucan 1,3-beta-glucosidase

[Genes in model organisms]
Saccharomyces cerevisiae (budding yeast): EXG2, BGL2, EXG1, SPR1
Schizosaccharomyces pombe (fission yeast): exg1, bgl2, exg2

[Cross-references]
COG: COG2730
GO: 0004338

[References]
Bauer S et al. Development and application of a suite of polysaccharide-degrading enzymes for analyzing plant cell walls. Proc Natl Acad Sci U S A 103:11417-22 (2006) doi:10.1073/pnas.0604632103
